Daci_0595 regulon
Rhodoferax ferrireducens DSM 15236, RegPrecise 3

Biological process: Metabolite transport
Regulator family: GntR/MocR
Regulator locus tag: Rfer_3725
Regulog: Daci_0595 - Comamonadaceae
Regulator type: Transcription factor
Size: 6 genes in 1 operons
Method: comparative genomics reconstruction; positions are relative to the first gene's start codon

Regulated operons:
- PF01810-racX-PF00892-COG1167-Bpro_4241-phzF. Site: AACCTGTGTTG-(10)-CAATACAGCTC-(15)-CAAGTGTACTG-(0)-CCAGTGTATTG at -114 (score 17). Genes: PF01810 (Rfer_3726): Transporter, LysE family; racX (Rfer_3727): Uncharacterized protein YgeA of aspartate/glutamate/hydantoin racemase family; PF00892 (Rfer_3728): Permease of the drug/metabolite transporter (DMT) superfamily; COG1167 (Rfer_3729): Aspartate aminotransferase (AspB-4) (EC 2.6.1.1); Bpro_4241 (Rfer_3730): Glutathione S-transferase domain protein; phzF (Rfer_3731): Phenazine biosynthesis protein PhzF.
